petrobactin biosynthesis (MetaCyc pathway)

14 reactions in ModelSEED biochemistry, ordered through shared intermediates.

1. 3-Dehydroshikimate => H2O + Protocatechuate
  3-dehydroshikimate hydro-lyase, rxn01188; EC 4.2.1.118
2. ATP + H+ + Protocatechuate <=> PPi + 3,4-dihydroxybenzoate-adenylate
  RXN-10675.c, rxn21033
3. 3,4-dihydroxybenzoate-adenylate + Holo-AsbD-Proteins <=> AMP + H+ + 34-DHB-AsbD-Proteins
  RXN-10676.c, rxn21034
4. 34-DHB-AsbD-Proteins + N-citryl-spermidine <=> H+ + 3,4-dihydroxybenzoate-spermidine-citrate + Holo-AsbD-Proteins
  RXN-10677.c, rxn21035
5. ATP + Spermidine + 3,4-dihydroxybenzoate-spermidine-citrate <=> PPi + AMP + H+ + N1-(3,4-dihydroxybenzoyl)-N8,N'8-citryl-bis(spermidine)
  RXN-10678.c, rxn21036; dG'0 -7.4 +/- 0.5 kcal/mol (eQuilibrator)
6. 34-DHB-AsbD-Proteins + N1-(3,4-dihydroxybenzoyl)-N8,N'8-citryl-bis(spermidine) <=> H2O + petrobactin
  RXN-10679.c, rxn21037
7. ATP + Citrate + Spermidine <=> PPi + AMP + H+ + N-citryl-spermidine
  RXN-10680.c, rxn21038; dG'0 -5.2 +/- 0.7 kcal/mol (eQuilibrator)
8. ATP + Spermidine + N-citryl-spermidine <=> PPi + AMP + H+ + N8,N'8-citryl-bis(spermidine)
  RXN-10681.c, rxn21039; dG'0 -9.8 +/- 0.5 kcal/mol (eQuilibrator)
9. 34-DHB-AsbD-Proteins + N8,N'8-citryl-bis(spermidine) <=> H+ + N1-(3,4-dihydroxybenzoyl)-N8,N'8-citryl-bis(spermidine) + Holo-AsbD-Proteins
  RXN-10682.c, rxn21040
10. 34-DHB-AsbD-Proteins + N1-(3,4-dihydroxybenzoyl)-N8,N'8-citryl-bis(spermidine) <=> H+ + ACP + petrobactin
  unnamed reaction, rxn46496
11. CoA + Apo-Aryl-Carrier-Proteins <=> Adenosine 3-5-bisphosphate + H+ + Holo-Aryl-Carrier-Proteins
  unnamed reaction, rxn42961
12. 3,4-dihydroxybenzoate-adenylate + Holo-Aryl-Carrier-Proteins <=> AMP + H+ + 34-DHB-AsbD-Proteins
  unnamed reaction, rxn46025
13. 34-DHB-AsbD-Proteins + N8,N'8-citryl-bis(spermidine) <=> H+ + ACP + N1-(3,4-dihydroxybenzoyl)-N8,N'8-citryl-bis(spermidine)
  unnamed reaction, rxn41794
14. 34-DHB-AsbD-Proteins + N-citryl-spermidine <=> H+ + 3,4-dihydroxybenzoate-spermidine-citrate + Holo-Aryl-Carrier-Proteins
  unnamed reaction, rxn43713

Classes: Siderophore Biosynthesis; Secondary Metabolite Biosynthesis